hsa-miR-8079
Homo sapiens, miRTarBase

Content: experimentally tested microRNA to target interactions; genes are those of the organism named

Weak evidence from HITS-CLIP, PMID 19536157 (8):
ADRA2B, BKGD, CABP4, KLK2, MOGAT1, PDE4DIP, RAB21, SUCO

Weak evidence from HITS-CLIP, PMID 21572407 (4):
- VHLL (VHL like)
- DVL3 (dishevelled segment polarity protein 3)
- ZNF432 (zinc finger protein 432)
- TRPV2 (transient receptor potential cation channel subfamily V member 2)

Weak evidence from HITS-CLIP, PMID 22927820 (1):
- HAS2 (hyaluronan synthase 2)

Weak evidence from HITS-CLIP, PMID 23313552 (4):
NSUN4, OCRL, RBMXL1, TM4SF1

Weak evidence from HITS-CLIP, PMID 23706177 (1):
- HRH4 (histamine receptor H4)

Weak evidence from HITS-CLIP, PMID 23824327 (57):
TLR6, KICS2, MGST3, ADK, CHST6, COA8, CCR6, ZNF34, AGO3, AGMAT, SLC35E4, RAB13, ZNF84, MAN2A2, ANKRD36, CACNG8, FUT2, TXNL1, ADM2, GTPBP10, PAICS, ENSA, ZNF554, FAM9B, NFKBID,
IFT38, ORAI2, SEC24D, GSTCD, PAG1, ZNF507, ZNF431, MYADM, DIS3, ARSL, RAB11FIP1, BCLAF3, EIF2B2, ABL2, GATAD1, STK25, LSM14A, DARS2, SRCAP, METTL14, XPOT, PAOX, RNF11, ZNF426, SLC35E3,
ZFP14, TMEM181, JPH2, HOOK3, MYO5A, AS3MT, GARIN1A

Weak evidence from HITS-CLIP, PMID 27418678 (2):
- MPPE1 (metallophosphoesterase 1)
- HNRNPH1 (heterogeneous nuclear ribonucleoprotein H1)

Weak evidence from PAR-CLIP, PMID 20371350 (7):
- ZWINT (ZW10 interacting kinetochore protein)
- DDIT4 (DNA damage inducible transcript 4)
- GOLGA7B (golgin A7 family member B)
- SHOC2 (SHOC2 leucine rich repeat scaffold protein)
- LRRC59 (leucine rich repeat containing 59)
- BMP2K (BMP2 inducible kinase)
- KIAA0232 (KIAA0232)

Weak evidence from PAR-CLIP, PMID 21572407 (8):
ABHD5, CEP89, CSRNP3, MED4, PGM3, ROBO1, WIPF2, ZNF264

Weak evidence from PAR-CLIP, PMID 22012620 (2):
FOXH1, SFMBT2

Weak evidence from PAR-CLIP, PMID 23446348 (4):
- KBTBD8 (kelch repeat and BTB domain containing 8)
- MSANTD4 (Myb/SANT DNA binding domain containing 4 with coiled-coils)
- GRB10 (growth factor receptor bound protein 10)
- ALDH2 (aldehyde dehydrogenase 2 family member)

Weak evidence from PAR-CLIP, PMID 23592263 (10):
- RASSF8 (Ras association domain family member 8)
- SFXN4 (sideroflexin 4)
- GRPEL2 (GrpE like 2, mitochondrial)
- LYPLAL1 (lysophospholipase like 1)
- APEX1 (apurinic/apyrimidinic endodeoxyribonuclease 1)
- NPAT (nuclear protein, coactivator of histone transcription)
- TMPPE (transmembrane protein with metallophosphoesterase domain)
- RICTOR (RPTOR independent companion of MTOR complex 2)
- UGCG (UDP-glucose ceramide glucosyltransferase)
- MAP3K4 (mitogen-activated protein kinase kinase kinase 4)

Weak evidence from PAR-CLIP, PMID 24398324 (1):
- CREBBP (CREB binding lysine acetyltransferase)

Weak evidence from PAR-CLIP, PMID 26701625 (2):
CDCP1, FOSL1

Weak evidence from PAR-CLIP, PMID 27292025 (1):
TMEM63C
